Curated chemical-gene interactions, Comparative Toxicogenomics Database
Organism: Homo sapiens

The compound results in increased phosphorylation of protein:
- AKT1, PTK2B (PMID 16236484)

Interactions in context:
- GRK2 protein inhibits the reaction [the compound results in increased phosphorylation of and results in increased activity of AKT1 protein] (PMID 16236484)
- PRKCZ protein inhibits the reaction [the compound results in increased phosphorylation of and results in increased activity of AKT1 protein] (PMID 16236484)
- RAP1GAP protein inhibits the reaction [the compound results in increased phosphorylation of and results in increased activity of AKT1 protein] (PMID 16236484)
- IGF1 protein affects the reaction [the compound results in increased phosphorylation of PTK2B protein] (PMID 16236484)
- PLD2 protein affects the reaction [the compound results in increased phosphorylation of PTK2B protein] (PMID 16236484)
- Calcium affects the reaction [the compound results in increased phosphorylation of PTK2B protein] (PMID 16236484)

Compound: (N)-methanocarba-2MeSADP (MeSH C511689)
